Regulon: Cg1053 regulon
Organism: Corynebacterium efficiens YS-314
Source: RegPrecise 3
Regulator type: Transcription factor
Regulation mode: activator
Size: 2 genes in 1 operons
Method: comparative genomics reconstruction; positions are relative to the first gene's start codon
Biological process: Multidrug resistance
Regulator family: TetR
Regulator locus tag: CE0985
Regulog: Cg1053 - Corynebacteriaceae

Regulated operons:
- cg1054-cg1053. Site: TTGCGCTCGTTCTGCAA at -95 (score 5.8). Genes: cg1054 (CE0986): Predicted drug exporter; cg1053 (CE0985): Predicted drug resistance transcriptional regulator, TetR family.
